Masoprocol
Oryctolagus cuniculus, Comparative Toxicogenomics Database, MeSH D009637

Masoprocol results in decreased activity of protein:
- ALOX15 (PMID 23238474)
- ALOX5 (PMID 2724698)
